A drug

[Properties]
* Formula: C26H27FN2O2
* Exact mass: 418.2057
* Mol weight: 418.50

[Efficacy]
* Antidepressant, Opioid receptor antagonist

[Targets]
* OPRK1

[Pathways of the targets]
* Neuroactive ligand-receptor interaction (hsa04080)

[Class]
* Analgesic
* DG01586  Opioid receptor antagonist

This drug is Aticaprant (USAN/INN).
KEGG drug D11831

[Classification]
* Drug groups > Analgesic > DG01586  Opioid receptor antagonist
* Target-based classification of drugs > G Protein-coupled receptors > Rhodopsin family > Opioid > OPRK1

[Comment]
* Treatment of major depressive disorder

[Cross-references]
* CAS: 1174130-61-0
* PubChem: 433774506
